3',4'-dimethoxy-alpha-naphthoflavone
organism not stated, Comparative Toxicogenomics Database, MeSH C557505

3',4'-dimethoxy-alpha-naphthoflavone results in increased activity of protein:
- AHR (PMID 22553215)
